Ligand: EBIO
Type: synthetic organic

Targets:
1. KCa2.1 [KCNN1] (activator, agonist; human; PMID 11134030, 20359520)
2. KCa2.2 [KCNN2] (activator, agonist; pEC50 3.3; human; PMID 16239218, 20359520)
3. KCa2.3 [Kcnn3] (activator, agonist; rat; PMID 11378158)
4. KCa2.3 [KCNN3] (activator, agonist; pEC50 3.8; human; PMID 14978258, 20359520)
5. KCa3.1 [KCNN4] (activator, agonist; pEC50 4.1-4.5; human; PMID 11134030, 10712246, 20359520)